Pathway: L-phenylalanine degradation
Organism: Aspergillus fumigatus (strain ATCC MYA-4609 / CBS 101355 / FGSC A1100 / Af293) (Neosartorya fumigata)

Class: Amino-acid degradation

Sub-pathway: acetoacetate and fumarate from L-phenylalanine
Step 3 of 6: Probable 4-hydroxyphenylpyruvate dioxygenase 2, gene AFUA_4G10620, UniProt Q4WPV8, EC 1.13.11.27
  3-(4-hydroxyphenyl)pyruvate + O2 = homogentisate + CO2 [RHEA:16189]
  Cofactors: Fe cation
Step 3 of 6: 4-hydroxyphenylpyruvate dioxygenase, gene hppD, UniProt Q4WHU1, EC 1.13.11.27
  3-(4-hydroxyphenyl)pyruvate + O2 => homogentisate + CO2 [RHEA:16189] PMID:22046314
  Cofactors: Fe cation
  Function: 4-hydroxyphenylpyruvate dioxygenase; part of the L-tyrosine degradation gene cluster that mediates the biosynthesis of the brownish pigment pyomelanin as an alternative melanin (PubMed:19028908, PubMed:22046314). The 4-hydroxyphenylpyruvate dioxygenase hppD catalyzes the conversion of 4-hydroxyphenylpyruvate to homogentisic acid (HGA) (PubMed:19028908, PubMed:22046314). The protein hmgX is crucial for this conversion and thus, probably functions as an accessory factor to mediate specific activity of hppD (PubMed:22046314). The homogentisate 1,2-dioxygenase hmgA is then involved in the cleavage of the aromatic ring of HGA and its conversion to 4-maleylacetoacetate (PubMed:19028908, PubMed:19715768). When hmgA activity is lowered by the cell wall integrity (CWI) signaling pathway, HGA accumulates and leads to the production of pyomelanin through benzoquinone acetic acid after oxidation and polymerization (PubMed:19715768). On the opposite, in non-stress conditions, both hppD and hmgA activities are balanced and HGA is degraded into 4-maleylacetoacetate (PubMed:19715768). 4-maleylacetoacetate is further converted to 4-fumarylacetoacetate by the maleylacetoacetate isomerase maiA, which is degraded into fumarate and acetoacetate by the fumarylacetoacetase fahA (Probable).
  Evidence for the pathway: curator inference (PMID:19028908)
Step 4 of 6: Homogentisate 1,2-dioxygenase hmgA, gene hmgA, UniProt Q4WHT9, EC 1.13.11.5
  homogentisate + O2 => 4-maleylacetoacetate + H(+) [RHEA:15449] PMID:19715768, PMID:22046314
  Cofactors: Fe cation
  Regulation: Growth under standard conditions leads to moderate phosphorylation of mpkA and hppD and hmgA activities are balanced leading further to degradation of HGA and formation of 4-maleylacetoacetate (PubMed:19715768). Cell wall stress, resulting in disturbance of balanced hppD and hmgA enzyme activity, (with reduced hmgA activity), leads to HGA accumulation that polymerizes to pyomelanin (PubMed:19715768).
  Function: Homogentisate 1,2-dioxygenase; part of the L-tyrosine degradation gene cluster that mediates the biosynthesis of the brownish pigment pyomelanin as an alternative melanin (PubMed:19028908, PubMed:19715768, PubMed:22046314). The 4-hydroxyphenylpyruvate dioxygenase hppD catalyzes the conversion of 4-hydroxyphenylpyruvate to homogentisic acid (HGA) (PubMed:19028908, PubMed:22046314). The protein hmgX is crucial for this conversion and thus, probably functions as an accessory factor to mediate specific activity of hppD (PubMed:22046314). The homogentisate 1,2-dioxygenase hmgA is then involved in the cleavage of the aromatic ring of HGA and its conversion to 4-maleylacetoacetate (PubMed:19028908, PubMed:19715768). When hmgA activity is lowered by the cell wall integrity (CWI) signaling pathway, HGA accumulates and leads to the production of pyomelanin through benzoquinone acetic acid after oxidation and polymerization (PubMed:19715768). On the opposite, in non-stress conditions, both hppD and hmgA activities are balanced and HGA is degraded into 4-maleylacetoacetate (PubMed:19715768). 4-maleylacetoacetate is further converted to 4-fumarylacetoacetate by the maleylacetoacetate isomerase maiA, which is degraded into fumarate and acetoacetate by the fumarylacetoacetase fahA (Probable).
  Evidence for the pathway: experimental (PMID:19028908, PMID:19715768, PMID:22046314)
Step 5 of 6: Maleylacetoacetate isomerase maiA, gene maiA, UniProt Q4WHT7, EC 5.2.1.2
  4-maleylacetoacetate => 4-fumarylacetoacetate [RHEA:14817] PMID:19028908
  Function: Maleylacetoacetate isomerase; part of the L-tyrosine degradation gene cluster that mediates the biosynthesis of the brownish pigment pyomelanin as an alternative melanin (PubMed:19028908, PubMed:22046314). The 4-hydroxyphenylpyruvate dioxygenase hppD catalyzes the conversion of 4-hydroxyphenylpyruvate to homogentisic acid (HGA) (PubMed:19028908, PubMed:22046314). The protein hmgX is crucial for this conversion and thus, probably functions as an accessory factor to mediate specific activity of hppD (PubMed:22046314). The homogentisate 1,2-dioxygenase hmgA is then involved in the cleavage of the aromatic ring of HGA and its conversion to 4-maleylacetoacetate (PubMed:19028908, PubMed:19715768). When hmgA activity is lowered by the cell wall integrity (CWI) signaling pathway, HGA accumulates and leads to the production of pyomelanin through benzoquinone acetic acid after oxidation and polymerization (PubMed:19715768). On the opposite, in non-stress conditions, both hppD and hmgA activities are balanced and HGA is degraded into 4-maleylacetoacetate (PubMed:19715768). 4-maleylacetoacetate is further converted to 4-fumarylacetoacetate by the maleylacetoacetate isomerase maiA, which is degraded into fumarate and acetoacetate by the fumarylacetoacetase fahA (Probable).
  Evidence for the pathway: curator inference (PMID:19028908)
Step 6 of 6: Fumarylacetoacetase fahA, gene fahA, UniProt Q4WHT8, EC 3.7.1.2
  4-fumarylacetoacetate + H2O => acetoacetate + fumarate + H(+) [RHEA:10244] PMID:19028908
  Cofactors: Ca(2+), Mg(2+)
  Evidence for the pathway: curator inference (PMID:19028908)
